superpathway of chorismate metabolism (part 2 of 2)

Organisms with evidence: Escherichia coli K-12 substr. MG1655
Source: MetaCyc
The source copy stores no step order; order and directions below are inferred from shared metabolites.

Reaction steps (part 2 of 2):
27. 2-succinylbenzoate + coenzyme A + ATP => 4-(2'-carboxyphenyl)-4-oxobutyryl-CoA + AMP + diphosphate (EC 6.2.1.26; O-SUCCINYLBENZOATE-COA-LIG-RXN)
   enzyme: 2-succinylbenzoate--CoA ligase [Enterococcus faecalis], encoded by menE (EF_0446)
   enzyme: o-succinylbenzoate--CoA ligase [Synechocystis sp. PCC 6803], encoded by menE (Q55182)
   enzyme: 2-succinylbenzoate--CoA ligase [Bacillus subtilis], encoded by menE (BSU30790)
   enzyme: o-succinylbenzoate—CoA ligase [Escherichia coli], encoded by menE (b2260); cofactors: Mg2+; inhibited by Fe2+, Hg2+, diethylpyrocarbonate; located in cytosol
28. H+ + 4-(2'-carboxyphenyl)-4-oxobutyryl-CoA => 1,4-dihydroxy-2-naphthoyl-CoA + H2O (EC 4.1.3.36; NAPHTHOATE-SYN-RXN)
   enzyme: naphthoyl-CoA synthase [Bacillus subtilis], encoded by menB (BSU30800)
   enzyme: 1,4-dihydroxy-2-naphthoyl-CoA synthase [Escherichia coli], encoded by menB (b2262); cofactors: hydrogencarbonate; inhibited by 1,4-dihydroxy-2-naphthoyl-CoA (competitive), nitrate (competitive); located in cytosol
   enzyme: naphthoyl-CoA synthase [Synechocystis sp. PCC 6803], encoded by menB (P73495)
   enzyme: naphthoyl-CoA synthase [Mycobacterium tuberculosis], encoded by menB (Rv0548c)
29. 1,4-dihydroxy-2-naphthoyl-CoA + H2O => H+ + 1,4-dihydroxy-2-naphthoate + coenzyme A (EC 3.1.2.28; RXN-9311)
   enzyme: 1,4-dihydroxy-2-naphthoyl-CoA thioesterase, gene not recorded (protein DHNA-CoA thioesterase)
   enzyme: 1,4-dihydroxy-2-naphthoyl-CoA thiolesterase, gene not recorded (protein PHYLLO [multifunctional])
   enzyme: 1,4-dihydroxy-2-naphthoyl-CoA hydrolase [Synechocystis sp. PCC 6803], encoded by slr0204
   enzyme: 1,4-dihydroxy-2-naphthoyl-CoA thioesterase [Arabidopsis thaliana], encoded by DHNAT2 (At5g48950); located in peroxisome
   enzyme: 1,4-dihydroxy-2-naphthoyl-CoA hydrolase [Escherichia coli], encoded by menI (b1686); located in cytosol
   enzyme: 1,4-dihydroxy-2-naphthoyl-CoA hydrolase [Arabidopsis thaliana], encoded by DHNAT1; located in peroxisome
   enzyme: 1,4-dihydroxy-2-naphthoyl-CoA hydrolase [Arabidopsis thaliana], encoded by PHYLLO; located in chloroplast
30. all-trans-octaprenyl diphosphate + 1,4-dihydroxy-2-naphthoate + H+ => demethylmenaquinol-8 + diphosphate + CO2 (EC 2.5.1.74; DMK-RXN)
   enzyme: 1,4-dihydroxy-2-naphthoate octaprenyltransferase [Escherichia coli], encoded by menA (b3930); cofactors: Mg2+; located in inner membrane (sensu Gram-negative Bacteria)
   follows step 14
31. S-adenosyl-L-methionine + demethylmenaquinol-8 => menaquinol-8 + H+ + S-adenosyl-L-homocysteine (EC 2.1.1.163; ADOMET-DMK-METHYLTRANSFER-RXN)
   enzyme: demethylmenaquinone methyltransferase [Escherichia coli], encoded by ubiE (b3833); located in cytosol
32. chorismate + L-glutamine => H+ + anthranilate + L-glutamate + pyruvate (EC 4.1.3.27; ANTHRANSYN-RXN)
   enzyme: anthranilate synthase [Escherichia coli], encoded by trpE (b1264) + trpD (b1263); cofactors: Mg2+; inhibited by L-tryptophan (noncompetitive), L-tryptophan (competitive), 7-methyl-L-tryptophan (competitive); located in cytosol
   enzyme: anthranilate synthase [Ruta graveolens], encoded by AANTSYNB (Q41156)
   enzyme: anthranilate synthase [Pseudomonas aeruginosa], encoded by phnB (PA1002) + phnA (PA1001), trpG (PA0649) + trpE (PA0609)
   enzyme: anthranilate synthase [Sulfolobus solfataricus], encoded by trpE (SSO0893) + trpG (SSO0894); inhibited by L-tryptophan (competitive)
   enzyme: anthranilate synthase [Thermotoga maritima], encoded by trpE (TM_0142) + trpGD (TM_0141)
   follows step 7, 10
33. anthranilate + 5-phospho-α-D-ribose 1-diphosphate <=> N-(5-phosphoribosyl)-anthranilate + diphosphate (EC 2.4.2.18; PRTRANS-RXN)
   enzyme: anthranilate phosphoribosyl transferase [Escherichia coli], encoded by trpD (b1263)
   enzyme: anthranilate phosphoribosyltransferase [Thermotoga maritima], encoded by trpGD (TM_0141)
34. N-(5-phosphoribosyl)-anthranilate => 1-(2-carboxyphenylamino)-1-deoxy-D-ribulose 5-phosphate (EC 5.3.1.24; PRAISOM-RXN)
   enzyme: phosphoribosylanthranilate isomerase [Thermotoga maritima], encoded by trpF (TM_0139)
   enzyme: phosphoribosylanthranilate isomerase [Chlamydia trachomatis], encoded by trpF (CTL0581)
   enzyme: phosphoribosylanthranilate isomerase [Escherichia coli], encoded by trpC (b1262); located in cytosol
35. H+ + 1-(2-carboxyphenylamino)-1-deoxy-D-ribulose 5-phosphate => (1S,2R)-1-C-(indol-3-yl)glycerol 3-phosphate + CO2 + H2O (EC 4.1.1.48; IGPSYN-RXN)
   enzyme: indole-3-glycerol phosphate synthase [Thermotoga maritima], encoded by trpC (TM_0140); inhibited by phosphate (competitive)
   enzyme: indole-3-glycerol phosphate synthase [Escherichia coli], encoded by trpC (b1262); inhibited by 5-fluoroanthranilate, 4-methylanthranilate, 5-methylanthranilate, 3-methylanthranilate, anthranilate, rCdRP; located in cytosol
   enzyme: indole-3-glycerol phosphate synthase [Thermococcus kodakarensis], encoded by trpC (TK0252)
   enzyme: indole-3-glycerol phosphate synthase [Sulfolobus solfataricus], encoded by trpC (SSO0895)
36. (1S,2R)-1-C-(indol-3-yl)glycerol 3-phosphate <=> indole + D-glyceraldehyde 3-phosphate (EC 4.1.2.8; RXN0-2381)
   enzyme: tryptophan synthase subunit α [Thermococcus kodakarensis], encoded by trpA (TK0258)
   enzyme: indole-3-glycerol phosphate lyase [Zea mays], encoded by Bx1 (P42390)
   enzyme: Indole-3-glycerol phosphate lyase [Zea mays], encoded by Igl (Q9FQ77)
   enzyme: indoleglycerol phosphate aldolase [Thermotoga maritima], encoded by trpA (TM_0137); located in cytosol
   enzyme: indoleglycerol phosphate aldolase [Escherichia coli], encoded by trpA (b1260); inhibited by indolepropanol phosphate (competitive); located in cytosol
37. L-serine + indole => L-tryptophan + H2O (EC 4.2.1.122; RXN0-2382)
   enzyme: tryptophan synthase [Thermotoga maritima], encoded by trpB2 (TM_0539), trpB1 (TM_0138)
   enzyme: tryptophan synthase [Arabidopsis thaliana], encoded by TSB1 (At5g54810); located in plastid
   enzyme: tryptophan synthase [Escherichia coli], encoded by trpB (b1261); cofactors: pyridoxal 5'-phosphate; located in cytosol
   enzyme: tryptophan synthase β subunit dimer [Thermococcus kodakarensis], encoded by trpB (TK0257)
   enzyme: tryptophan synthase [Arabidopsis thaliana], encoded by TSBType2 (Q9FFW8)
38. H2O + isochorismate => pyruvate + (2S,3S)-2,3-dihydroxy-2,3-dihydrobenzoate (EC 3.3.2.1; ISOCHORMAT-RXN)
   enzyme: isochorismatase, gene not recorded (protein holo EntB)
   enzyme: isochorismatase [Bacillus subtilis], encoded by dhbB (BSU31970)
   enzyme: vibriobactin-specific isochorismatase, gene not recorded (protein holo-[VibB protein monomer])
   enzyme: isochorismatase [Vibrio cholerae], encoded by vibB
   enzyme: isochorismatase [Escherichia coli], encoded by entB; located in cytosol, inner membrane (sensu Gram-negative Bacteria)
   follows step 23
39. (2S,3S)-2,3-dihydroxy-2,3-dihydrobenzoate + NAD+ => 2,3-dihydroxybenzoate + NADH + H+ (EC 1.3.1.28; DHBDEHYD-RXN)
   enzyme: 2,3-dihydro-2,3-dihydroxybenzoate dehydrogenase [Escherichia coli], encoded by entA (b0596); located in cytosol
   enzyme: 2,3-dihydro-2,3-dihydroxybenzoate dehydrogenase [Vibrio cholerae], encoded by vibA (VC_0774)
   enzyme: 2,3-dihydro-2,3-dihydroxybenzoate dehydrogenase [Bacillus subtilis], encoded by dhbA (BSU32000)
40. ATP + 2,3-dihydroxybenzoate + H+ => (2,3-dihydroxybenzoyl)adenylate + diphosphate (EC 2.7.7.58; DHBAMPLIG-RXN)
   enzyme: (2,3-dihydroxybenzoyl)adenylate synthase [Vibrio cholerae], encoded by vibE (VC_0772)
41. 3 N-(2,3-dihydroxybenzoyl)-seryl-[EntF L-seryl-carrier protein] => enterobactin + 3 holo-[EntF L-seryl-carrier protein] (ENTG-RXN)
   enzyme: enterobactin synthase, gene not recorded (protein holo [EntF peptidyl-carrier protein])
   enzyme: enterobactin synthase [Escherichia coli], encoded by entF
   follows step 45
42. L-serine + ATP + H+ => (L-seryl)adenylate + diphosphate (ENTF-RXN)
   enzyme: serine adenylyltransferase, gene not recorded (protein mycosporine glycine seryltransferase)
   enzyme: serine adenylyltransferase [Trichormus variabilis], encoded by Ava_3855
43. an apo-[EntF L-seryl-carrier protein] + coenzyme A => a holo-[EntF L-seryl-carrier protein] + adenosine 3',5'-bisphosphate + H+ (EC 2.7.8.7; RXN-15889)
   enzyme: phosphopantetheinyl transferase [Escherichia coli], encoded by entD (b0583); inhibited by EntB; located in cytosol, inner membrane (sensu Gram-negative Bacteria)
44. a holo-[EntF L-seryl-carrier protein] + (L-seryl)adenylate => a seryl-[EntF L-seryl-carrier protein] + AMP + H+ (RXN-15890)
   enzyme: enterobactin synthase [Escherichia coli], encoded by entB, entD (b0583); located in cytosol, inner membrane (sensu Gram-negative Bacteria)
   enzyme: enterobactin synthase [Escherichia coli], encoded by entF
   enzyme: enterobactin synthase [Escherichia coli], encoded by entE (b0594); located in membrane, cytosol
   follows step 42, 41
45. a 2,3-dihydroxybenzoyl-[EntB aryl-carrier protein] + a seryl-[EntF L-seryl-carrier protein] => a holo-[EntB aryl-carrier protein] + an N-(2,3-dihydroxybenzoyl)-seryl-[EntF L-seryl-carrier protein] + H+ (RXN-15891)
   enzyme: 2,3-dihydroxybenzoyl-[EntB]:seryl-[EntF] 2,3-dihydroxybenzoate transferase, gene not recorded (protein holo [EntF peptidyl-carrier protein])
   enzyme: 2,3-dihydroxybenzoyl-[EntB]:seryl-[EntF] 2,3-dihydroxybenzoate transferase [Escherichia coli], encoded by entF
   follows step 47
46. an apo-[EntB aryl-carrier protein] + coenzyme A => a holo-[EntB aryl-carrier protein] + adenosine 3',5'-bisphosphate + H+ (EC 2.7.8.7; ENTDB-RXN)
   enzyme: phosphopantetheinyl transferase [Escherichia coli], encoded by entD (b0583); inhibited by EntB; located in cytosol, inner membrane (sensu Gram-negative Bacteria)
47. (2,3-dihydroxybenzoyl)adenylate + a holo-[EntB aryl-carrier protein] => a 2,3-dihydroxybenzoyl-[EntB aryl-carrier protein] + AMP + H+ (EC 2.5.1; RXN0-6442)
   enzyme: 2,3-dihydroxybenzoate-[aryl-carrier protein] ligase [Escherichia coli], encoded by entE (b0594); located in membrane, cytosol
   follows step 40, 45
48. chorismate + L-glutamine => 4-amino-4-deoxychorismate + L-glutamate (EC 2.6.1.85; PABASYN-RXN)
   enzyme: 4-amino-4-deoxychorismate synthase [Streptomyces venezuelae], encoded by cmlB (SVEN_0920)
   enzyme: 4-amino-4-deoxychorismate synthase [Streptomyces griseus], encoded by pabAB (P32483)
   enzyme: aminodeoxychorismate synthase [Arabidopsis thaliana], encoded by ADCS (At2g28880); located in mitochondrion
   enzyme: aminodeoxychorismate synthase [Solanum lycopersicum], encoded by ADCS (Solyc04g049360); located in chromoplast
   enzyme: 4-amino-4-deoxychorismate synthase [Escherichia coli], encoded by pabB (b1812) + pabA (b3360); cofactors: Mg2+; inhibited by 6-diazo-5-oxo-L-norleucine, (3S)-3-(1-carboxylatoethenoxy)cyclohepta-1,6-diene-1-carboxylate; located in cytosol
   follows step 7, 10
49. 4-amino-4-deoxychorismate => H+ + 4-aminobenzoate + pyruvate (EC 4.1.3.38; ADCLY-RXN)
   enzyme: 4-amino-4-deoxychorismate lyase [Streptomyces sp. FR-008], encoded by pabC-1 (Q6W5R4), pabC-2 (B8Y8J0); cofactors: pyridoxal 5'-phosphate
   enzyme: aminodeoxychorismate lyase [Escherichia coli], encoded by pabC (b1096); cofactors: pyridoxal 5'-phosphate; located in cytosol
   enzyme: aminodeoxychorismate lyase [Arabidopsis thaliana], encoded by ADCL (At5g57850); located in chloroplast
   enzyme: aminodeoxychorismate lyase, gene not recorded (protein ADCL subunits)
   enzyme: aminodeoxychorismate lyase [Solanum lycopersicum], encoded by ADCL
50. GTP + H2O => H+ + formate + 7,8-dihydroneopterin 3'-triphosphate (EC 3.5.4.16; GTP-CYCLOHYDRO-I-RXN)
   enzyme: GTP cyclohydrolase [Drosophila melanogaster], encoded by pu (CG9441); inhibited by Ca2+, Mn2+, Mg2+
   enzyme: GTP cyclohydrolase, gene not recorded (protein GTP cyclohydrolase I subunit)
   enzyme: GTP cyclohydrolase [Homo sapiens], encoded by GCH1 (P30793)
   enzyme: GTP cyclohydrolase, gene not recorded (protein GTP cyclohydrolase I subunit); inhibited by GTP (allosteric)
   enzyme: GTP cyclohydrolase I [Escherichia coli], encoded by folE (b2153); cofactors: Zn2+; activated by K+; inhibited by a tetrahydrobiopterin (allosteric), guanosine tetraphosphate (competitive), ADP (competitive), dTTP (competitive), UTP (competitive), phosphate (uncompetitive), dGTP (competitive), GDP (competitive), ATP (competitive); located in cytosol
   enzyme: GTP cyclohydrolase [Bacillus subtilis], encoded by folEA (BSU22780); located in cytosol
   enzyme: GTP cyclohydrolase I [Solanum lycopersicum], encoded by AY069920
   enzyme: GTP cyclohydrolase I [Arabidopsis thaliana], encoded by AF489530
51. 7,8-dihydroneopterin 3'-triphosphate + H2O => H+ + 7,8-dihydroneopterin 3'-phosphate + diphosphate (EC 3.6.1.67; H2NEOPTERINP3PYROPHOSPHOHYDRO-RXN)
   enzyme: dihydroneopterin triphosphate pyrophosphohydrolase [Lactococcus lactis], encoded by folQ (LL1156); activated by Mg2+ (allosteric)
   enzyme: dihydroneopterin triphosphate diphosphatase [Escherichia coli], encoded by nudB (b1865); cofactors: Mg2+; inhibited by diphosphate, dTTP, 7,8-dihydroneopterin 3'-phosphate; located in cytosol
   enzyme: dihydroneopterin triphosphate pyrophosphohydrolase [Arabidopsis thaliana], encoded by NUDT1 (At1g68760); located in cytosol
52. 7,8-dihydroneopterin 3'-phosphate + H2O => D-erythro-7,8-dihydroneopterin + phosphate (EC 3.6.1.-; DIHYDRONEOPTERIN-MONO-P-DEPHOS-RXN)
   no enzyme is linked to this step in the database
53. D-erythro-7,8-dihydroneopterin => glycolaldehyde + 6-(hydroxymethyl)-7,8-dihydropterin (EC 4.1.2.25; H2NEOPTERINALDOL-RXN)
   enzyme: dihydroneopterin aldolase [Methanocaldococcus jannaschii], encoded by mptD (MJ0408); cofactors: Mg2+
   enzyme: dihydroneopterin aldolase, gene not recorded
   enzyme: 7,8-dihydroneopterin aldolase, gene not recorded
   enzyme: dihydroneopterin aldolase [Escherichia coli], encoded by folB (b3058); located in cytosol
   enzyme: dihydroneopterin aldolase [Chlamydia trachomatis], encoded by folB (CT_614)
   enzyme: dihydroneopterin aldolase [Solanum lycopersicum], encoded by AY422466; located in cytosol
   enzyme: dihydroneopterin aldolase [Arabidopsis thaliana], encoded by FOLB1; located in cytosol
54. 6-(hydroxymethyl)-7,8-dihydropterin + ATP => H+ + (7,8-dihydropterin-6-yl)methyl diphosphate + AMP (EC 2.7.6.3; H2PTERIDINEPYROPHOSPHOKIN-RXN)
   enzyme: ATP:2-amino-4-hydroxy-6-hydroxymethyl-7,8-dihydropteridine 6-diphosphotransferase, gene not recorded (protein HPPK/DHPS subunit); activated by Mg2+; inhibited by 7,8-dihydropteroate (competitive), EDTA
   enzyme: 2-amino-4-hydroxy-6-hydroxymethyldihydropteridine pyrophosphokinase [Chlamydia trachomatis], encoded by folKP (CT_613)
   enzyme: 2-amino-4-hydroxy-6-hydroxymethyldihydropteridine diphosphokinase [Escherichia coli], encoded by folK (b0142); cofactors: Mg2+; located in cytosol
   enzyme: 6-hydroxymethyl-7,8-dihydropterin pyrophosphokinase [Methanocaldococcus jannaschii], encoded by mptE (MJ1634); cofactors: Mg2+
   enzyme: 2-amino-4-hydroxy-6-hydroxymethyldihydropteridine diphosphokinase [Pisum sativum], encoded by HPPK/DHPS
55. (7,8-dihydropterin-6-yl)methyl diphosphate + 4-aminobenzoate => 7,8-dihydropteroate + diphosphate (EC 2.5.1.15; H2PTEROATESYNTH-RXN)
   enzyme: dihydropteroate synthase [Chlamydia trachomatis], encoded by folKP (CT_613)
   enzyme: dihydropteroate synthase [Escherichia coli], encoded by folP (b3177); cofactors: Mg2+; inhibited by 7,8-dihydropteroate (competitive), N-(4-aminobenzoyl)-L-glutamate (competitive), a diaryl sulfone derivative (competitive), a sulfonamide (competitive), a 5-nitroisocytosine derivative (competitive); located in cytosol
   enzyme: (2-amino-4-hydroxy-7,8-dihydropteridin-6-yl)methyl-diphosphate:4-aminobenzoate 2-amino-4-hydroxydihydropteridine-6-methenyltransferase, gene not recorded (protein HPPK/DHPS subunit); activated by Mg2+; inhibited by 7,8-dihydropteroate (competitive), EDTA
   enzyme: dihydropteroate synthase [Pisum sativum], encoded by HPPK/DHPS
   follows step 49
56. L-glutamate + 7,8-dihydropteroate + ATP => H+ + 7,8-dihydrofolate monoglutamate + phosphate + ADP (EC 6.3.2.12; DIHYDROFOLATESYNTH-RXN)
   enzyme: dihydrofolate synthetase [Escherichia coli], encoded by folC (b2315); inhibited by 7,8-dihydrofolate monoglutamate (competitive), dihydrohomopteroate (competitive), dihydro-10-thiopteroate (competitive), dihydroisopteroate (competitive); located in cytosol
   enzyme: dihydrofolate synthetase [Arabidopsis thaliana], encoded by DHFS (At5g41480); located in mitochondrion
   enzyme: folylpolyglutamate synthase [Homo sapiens], encoded by FPGS (Q05932); located in mitochondrion
57. prephenate + NAD+ => 3-(4-hydroxyphenyl)pyruvate + CO2 + NADH (EC 1.3.1.12; PREPHENATEDEHYDROG-RXN)
   enzyme: prephenate dehydrogenase [Actinoalloteichus caeruleus], encoded by novF (Q9L9G2)
   enzyme: prephenate dehydrogenase [Escherichia coli], encoded by tyrA (b2600); inhibited by L-tyrosine (competitive); located in cytosol
   follows step 9
58. 3-(4-hydroxyphenyl)pyruvate + L-glutamate <=> L-tyrosine + 2-oxoglutarate (EC 2.6.1.1, 2.6.1.57, 2.6.1.5, 2.6.1.27; TYROSINE-AMINOTRANSFERASE-RXN)
   enzyme: tyrosine aminotransferase [Prunella vulgaris], encoded by tat (A0A0U1ZFM1); cofactors: pyridoxal 5'-phosphate; located in cytosol
   enzyme: L-tyrosine transaminase, gene not recorded; activated by pyridoxal 5'-phosphate
   enzyme: L-tyrosine:2-oxoglutarate aminotransferase [Saccharomyces cerevisiae], encoded by ARO8 (YGL202W); cofactors: pyridoxal 5'-phosphate
   enzyme: L-tyrosine:2-oxoglutarate aminotransferase [Tapinella panuoides], encoded by atrD (B7STY2)
   enzyme: tyrosine aminotransferase [Pseudomonas aeruginosa], encoded by phhC (PA0870)
   enzyme: L-tyrosine:2-oxoglutarate aminotransferase [Saccharomyces cerevisiae], encoded by ARO9 (YHR137W)
   enzyme: L-tyrosine:2-oxoglutarate aminotransferase [Arabidopsis thaliana], encoded by TAA1 (At1g70560); located in cytoplasm
   enzyme: tyrosine aminotransferase, gene not recorded (protein subunit TAT 2); inhibited by α-aminooxy-β-phenylpropionate, (R)-3-(3,4-dihydroxyphenyl)lactate, carboxymethoxylamine
   enzyme: tyrosine aminotransferase [Homo sapiens], encoded by TAT (P17735); cofactors: pyridoxal 5'-phosphate
   enzyme: tyrosine aminotransferase [Rattus norvegicus], encoded by Tat (P04694); cofactors: pyridoxal 5'-phosphate
   enzyme: tyrosine aminotransferase [Escherichia coli], encoded by aspC (b0928); located in cytosol
   enzyme: tyrosine aminotransferase [Escherichia coli], encoded by tyrB (b4054); cofactors: pyridoxal 5'-phosphate; inhibited by 3-methyl-2-oxobutanoate, L-leucine, L-tyrosine; located in cytosol
   enzyme: tyrosine aminotransferase, gene not recorded (protein subunits of TAT1); inhibited by (R)-3-(3,4-dihydroxyphenyl)lactate, α-aminooxy-β-phenylpropionate, carboxymethoxylamine
   enzyme: tyrosine aminotransferase [Bacillus subtilis], encoded by aroJ
59. a 7,8-dihydrofolate + NADPH + H+ => a tetrahydrofolate + NADP+ (EC 1.5.1.3; DIHYDROFOLATEREDUCT-RXN)
   enzyme: dihydrofolate reductase [Thermotoga maritima], encoded by dyrA (TM_1641); activated by Na+, urea, K+; inhibited by Ca2+, trimethoprim, methotrexate
   enzyme: dihydrofolate reductase [Escherichia coli], encoded by folA (b0048); inhibited by 1-(p-butylphenyl)-2,2-dimethyl-4,6-diamino-1,2-dihydro-s-triazine, Ba2+, Mg2+, spermine, cadaverine, trimethoprim (competitive), 2,4-diamino-6-ethyl-5,3'-(2-trifluoromethyl-4-sulphonamidophenoxy)prop-1'-yloxypyrimidine, 5-[[4-methoxy-3-(phenylmethoxy)phenyl]methyl]-2,4-pyrimidinediamine, putrescine, Cs+, pyrimethamine (competitive), 1,4-bis-{[N-(1-imino-1-guanidino-methyl)]sulfanylmethyl}-3,6-dimethyl-benzene (competitive), Rb+, Na+, 2,4-diamino-6-ethyl-5,3'-(2-trifluoromethylphenoxy)prop-1'-yloxypyrimidine (competitive), methotrexate (competitive), 2,4-diamino-6-methyl-5,3'-(3-trifluoromethylphenoxy)prop-1'-yloxypyrimidine (competitive), K+, 2,4-diamino-6-methyl-5,3'-(3-nitrophenoxy)prop-1'-yloxypyrimidine (competitive), ethylenediamine, 2,4-diamino-6-methyl-5,3'-(2-trifluoromethylphenoxy)prop-1'-yloxypyrimidine (competitive), 2,4-diamino-6-ethyl-5,3'-(2-cyclohexylphenoxy)prop-1'-yloxypyrimidine (competitive), Ca2+, spermidine; located in cytosol
   enzyme: dihydrofolate reductase [Pisum sativum], encoded by dhfrts1 (Q8L6F0); inhibited by methotrexate
   enzyme: dihydrofolate reductase [Glycine max], encoded by DHFR-TS (P51820)
   enzyme: dihydrofolate reductase [Escherichia coli], encoded by folM (b1606); inhibited by methotrexate (competitive); located in cytosol
   enzyme: dihydrofolate reductase [Homo sapiens], encoded by DHFR (P00374), DHFRL1 (Q86XF0)

Genes (162): aroG, aroH, aroF, aroA, aroB, ARO1, GOX0437, aroD, quiB, AT3G06350, aroQ, qsuC, aroC, aroE, SK2, aroK, aroL, SK1, aroI, ArAT1, ilvE, aspC, TAA1, Got2, ARO8, tyrB, PPY-AT, hisC, aroJ, pheA, pheC, AtCM2, Strop_3818, tyrA, AtCM1, CM3, MJ0807, ubiC, bmp6, sll1797, Mb2973c, Rv2949c, FPP1, FDPS, hbgg, VrtD, GPPS, idsA, GPPS-lsu, GPPS-ssu, GGPPS, GGPS1, FPS1, ispA, GPPS.LSU, GPPS.SSU, Stl-SS, FPS, Rv3398c, FPS2, LeFPS1, PS, ispB, ubiA, ubiD, ubiM, ubiI, ubiG, ubiH, ubiE, ubiF, ICS1, pchA, vibC, menF, entC, dhbC, irp9, ICS, menD, PHYLLO, menH, menC, menE, menB, slr0204, DHNAT2, menI, DHNAT1, menA, trpE, trpD, AANTSYNB, phnB, phnA, trpG, trpGD, trpF, trpC, trpA, Bx1, Igl, trpB2, TSB1, trpB1, trpB, TSBType2, dhbB, vibB, entB, entA, vibA, dhbA, vibE, entF, Ava_3855, entD, entE, cmlB, pabAB, ADCS, pabB, pabA, pabC-1, pabC, pabC-2, ADCL, pu, GCH1, folE, folEA, AY069920, AF489530, folQ, nudB, NUDT1, mptD, folB, AY422466, FOLB1, folKP, folK, mptE, HPPK/DHPS, folP, folC, DHFS, FPGS, novF, tat, atrD, phhC, ARO9, TAT, Tat, dyrA, folA, dhfrts1, DHFR-TS, folM, DHFR, DHFRL1
